Curated chemical-gene interactions, Comparative Toxicogenomics Database
Organism: Gallus gallus

Interactions in context:
- the compound binds to and affects the activity of AR protein (PMID 33049310)
- the compound binds to and results in increased activity of ESR1 protein (PMID 33049310)

Compound: 2-tert-butylhydroquinone (MeSH C018855)
